MNXR203884: reaction in the MetaNetX namespace

Reaction: H(+) (MNXM1) [side 1] + ADP (MNXM40333) [side 1] + 1'-OH-midazolam-glucuronide (MNXM744407) [side 1] + phosphate (MNXM9) [side 1] = ATP (MNXM3) [side 1] + 1'-OH-midazolam-glucuronide (MNXM744407) [side 2] + H2O (WATER) [side 1]
Mass and charge balanced. Transport between compartments.
Compounds:
- H(+) (MNXM1; mnx:PROTON), H, charge 1, SMILES [H+]
- ADP (MNXM40333; chebi:456216), C10H12N5O10P2, charge -3, SMILES NC1=NC=NC2=C1N=CN2[C@@H]1O[C@H](COP(=O)([O-])OP(=O)([O-])[O-])[C@@H](O)[C@H]1O
- 1'-OH-midazolam-glucuronide (MNXM744407; biggM:1hmdgluc), C24H21ClFN3O7, charge 0, SMILES O=C(O)C1OC(OCC2=NC=C3CN=C(C4=CC=CC=C4F)C4=CC(Cl)=CC=C4N32)C(O)C(O)C1O
- phosphate (MNXM9; chebi:43474), HO4P, charge -2, SMILES [H]OP(=O)([O-])[O-]
- ATP (MNXM3; chebi:30616), C10H12N5O13P3, charge -4, SMILES NC1=NC=NC2=C1N=CN2[C@@H]1O[C@H](COP(=O)([O-])OP(=O)([O-])OP(=O)([O-])[O-])[C@@H](O)[C@H]1O
- H2O (WATER; mnx:WATER), H2O, charge 0, SMILES [H]O[H]

The same reaction in each source database:
- VMH 1HMDGLUCabc: Water [cytosol] + ATP [cytosol] + 1-OH-midazolam-glucuronide [extracellular] => h [cytosol] + ADP [cytosol] + hydrogenphosphate [cytosol] + 1-OH-midazolam-glucuronide [cytosol]
